S-3-(hexan-1-ol)-L-cysteine = 3-sulfanyl-1-hexanol + 2-aminoprop-2-enoate
Rhea reaction RHEA:64768

Left side:
- S-3-(hexan-1-ol)-L-cysteine [3-sulfanylhexan-1-ol-L-cysteine zwitterion]: CHEBI:156140; formula C9H19NO3S, charge 0; SMILES CCCC(CCO)SC[C@H]([NH3+])C(=O)[O-]
Right side:
- 3-sulfanyl-1-hexanol [3-mercaptohexanol]: CHEBI:77690; formula C6H14OS, charge 0; SMILES CCCC(S)CCO
- 2-aminoprop-2-enoate [2-ammonioprop-2-enoate]: CHEBI:76565; formula C3H5NO2, charge 0; SMILES C=C([NH3+])C(=O)[O-]
Reaction SMILES (left to right): CCCC(CCO)SC[C@H]([NH3+])C(=O)[O-]>>CCCC(S)CCO.C=C([NH3+])C(=O)[O-]
Status: approved, chemically balanced.
Cross-references: MetaCyc RXN-19548
Comment: RHEA:64768 part of RHEA:64744
Specific form of: an S-substituted L-cysteine = a thiol + 2-aminoprop-2-enoate (RHEA:43024)

Literature: PMID:17191898
